SynGO synapse annotation of Slit2
GO-CAM causal activity model. Organism: Rattus norvegicus.
Rationale: Figure 1a. In situ mRNA hybridization of early postnatal and mature mouse hippocampus showed Slit2 expression is confined to CA3. Figure 1d. Westernblots show Slit2 was enriched in crude synaptic membrane and presynaptic subcellular fractions, but not the postsynaptic fraction. Figure S8a. Pulldown with recombinant Slit2-Fc protein in purified synaptosome fractions from P21 rat brains followed by shotgun mass-spectrometry identified several cell surface adhesion proteins; Nrxn1-3, PlexinA1, Ncam1, Glypican1, L1cam, Robo2. Further, functional assays show that Robo2 induces excitatory synapse formation in a Slit-dependent manner (fig. 3). Authors suggest that in the tripartite Robo2-Slit2-Neurexin trans-synaptic complex promoting excitatory (but not inhibitory) synapse formation, Slit2 interacts with Robo2 but not Neurexin. Note that Slit-Robo binding in context of growth cone repulsion is already well established (e.g. PMID:10197527). Slit is known to be a secreted extracellular matrix protein (PMID:10102267), hence the inferred annotation to perisynaptic ECM.. Experimental description: "Affinity chromatography experiments were performed as previously described (Savas et al., 2014). Crude synaptosome extracts were prepared from ten P21-22 rat brains, homogenized ..." "Fc-Protein Purification for Mass-spectrometry Fc protein purification was performed as described previously (Savas et al., 2014). Slit2-Fc (N-(aa1-840) and C-terminal (aa841-1290) fragments) proteins were produced by transient transfection of HEK293T cells using PEI (Polysciences). Six hours after transfection, media was changed to OptiMEM (Invitrogen) and harvested 5 days later. Conditioned media was centrifuged, sterile-filtered and run over a fast-flow Protein-G agarose (Thermo-Fisher) column. After extensive washing with wash buffer (50 mM HEPES pH 7.4, 300 mM NaCl and protease inhibitors), the column was eluted with Pierce elution buffer. Eluted fractions containing proteins were pooled and dialyzed with PBS using a Slide-A-Lyzer (Pierce) and concentrated using Amicon Ultra centrifugal units (Millipore). The integrity and purity of the purified ecto-Fc proteins was confirmed with SDS-PAGE and Coomassie staining, and concentration was determined using a Bradford protein assay."
Gene products: Slit2

Annotated activities:
1. activity of Slit2 [PMID 34686348]
   occurs in: perisynaptic extracellular matrix [PMID 34686348]